cell cycle: g1/s check point
Signed pathway graph from BioCarta. Organism: Homo sapiens.
Genes (21): ATM, ATR, CCNA1, CCNE1, CDC25A, CDK2, CDK4, CDK6, CDKN1A, CDKN1B, CDKN2A, CDKN2B, DHFR, E2F1, GSK3B, SKP2, SMAD3, SMAD4, TGFB1, TKT, TP53

DNA damage activates or gives rise to (+) ATM; ATR
ATR activates or gives rise to (+) TP53
ATM activates or gives rise to (+) TP53
TP53 activates transcription of (+) CDKN1A
lateral inhibition activates transcription of (+) CDKN1A; CDKN1B
replicative-senescence activates transcription of (+) CDKN2A; CDKN1A
RB/HDAC/ABL/E2F-1/DP-1 activates or gives rise to (+) E2F-1/DP-1
SKP2 promotes (+) protein ubiquitination (process)
TGFB1 activates or gives rise to (+) SMAD3/SMAD4
SMAD3/SMAD4 activates transcription of (+) CDKN2A; CDKN1A; CDKN1B; CDKN2B
SMAD3/SMAD4 represses transcription of (-) CDC25A
CDKN2B activates or gives rise to (+) CYCLIN D1/CDK4/CDK6
CDKN1B activates or gives rise to (+) Cyclin E/CDK2
CDKN2A activates or gives rise to (+) CYCLIN D1/CDK4/CDK6
growth-factor-withdrawal activates or gives rise to (+) GSK3B
GSK3B activates or gives rise to (+) CYCLIN D1/CDK4/CDK6
CDC25A activates or gives rise to (+) Cyclin E/CDK2; CYCLIN D1/CDK4/CDK6
CYCLIN D1/CDK4/CDK6 activates or gives rise to (+) E2F-1/DP-1
CYCLIN D1/CDK4/CDK6 promotes (+) protein ubiquitination (process)
E2F-1/DP-1 activates transcription of (+) CCNE1; DHFR; TK; CDC2; CCNA1; E2F1
Cyclin E/CDK2 activates or gives rise to (+) E2F-1/DP-1; CDKN1A; CDC25A
Cyclin E/CDK2 promotes (+) protein ubiquitination (process)
CDKN1A activates or gives rise to (+) Cyclin E/CDK2
CDKN1A promotes (+) protein ubiquitination (process)